A compound

Properties:
  Formula: C2HO3R

Reactions:
  alpha-Amino acid + H2O + NAD+ <=> this compound + Ammonia + NADH + H+ (R00145, EC 1.4.1.1, 1.4.1.10)
  alpha-Amino acid + H2O + NADP+ <=> this compound + Ammonia + NADPH + H+ (R00146, EC 1.4.1.1, 1.4.1.10)
  L-Aspartate + this compound <=> alpha-Amino acid + Oxaloacetate (R00493, EC 2.6.1.-)
  this compound <=> Aldehyde + CO2 (R00636, EC 4.1.1.1)
  L-Amino acid + NAD+ + H2O <=> this compound + Ammonia + NADH + H+ (R01258, EC 1.4.1.5)
  L-Amino acid + H2O + Oxygen <=> this compound + Ammonia + Hydrogen peroxide (R01259, EC 1.4.3.2)
  L-Alanine + this compound <=> Pyruvate + L-Amino acid (R01261, EC 2.6.1.12)
  2-Oxoaldehyde + NAD+ + H2O <=> this compound + NADH + H+ (R01337, EC 1.2.1.23)
  2-Oxoaldehyde + NADP+ + H2O <=> this compound + NADPH + H+ (R01338, EC 1.2.1.49)
  this compound + L-Glutamate <=> alpha-Amino acid + 2-Oxoglutarate (R01339)
  D-Amino acid + H2O + Oxygen <=> this compound + Ammonia + Hydrogen peroxide (R01340, EC 1.4.3.3)
  (S)-2-Hydroxyacid + Oxygen <=> this compound + Hydrogen peroxide (R01341, EC 1.1.3.15)
  alpha-Amino acid + H2O + Acceptor <=> this compound + Ammonia + Reduced acceptor (R01342, EC 1.4.99.6)
  L-Ornithine + this compound <=> L-Glutamate 5-semialdehyde + L-Amino acid (R01343, EC 2.6.1.13)
  D-Amino acid + Pyruvate <=> this compound + D-Alanine (R01344, EC 2.6.1.21)
  L-Asparagine + this compound <=> 2-Oxosuccinamate + L-Amino acid (R01346, EC 2.6.1.14)
  D-Ornithine + this compound <=> 5-Amino-2-oxopentanoic acid + D-Amino acid (R02459, EC 2.6.1.21)
  D-Lysine + this compound <=> 6-Amino-2-oxohexanoate + D-Amino acid (R02851, EC 2.6.1.21)
  D-Arginine + this compound <=> 5-Guanidino-2-oxopentanoate + D-Amino acid (R02924, EC 2.6.1.21)
  5-Hydroxykynurenine + this compound <=> 4-(2-Amino-5-hydroxyphenyl)-2,4-dioxobutanoate + Amino acid (R04913, EC 2.6.1.-)
  alpha-Amino acid + H2O + Oxygen <=> this compound + Ammonia + Hydrogen peroxide (R06124, EC 1.4.3.1, 1.4.3.11)
  alpha-Amino acid <=> this compound + Ammonia (R06131, EC 4.3.1.17, 4.3.1.18)
  (R)-2-Hydroxyacid + Acceptor <=> this compound + Reduced acceptor (R07155, EC 1.1.99.30)
  D-Amino acid + H2O + Acceptor <=> this compound + Ammonia + Reduced acceptor (R07166, EC 1.4.99.6)
  L-Methionine + this compound <=> 4-Methylthio-2-oxobutanoic acid + L-Amino acid (R08618, EC 2.6.1.88)
  2-Oxo-5-methylthiopentanoic acid + L-Amino acid <=> Homomethionine + this compound (R08622, EC 2.6.1.-)
  2-Oxo-6-methylthiohexanoic acid + L-Amino acid <=> Dihomomethionine + this compound (R08626, EC 2.6.1.-)
  2-Oxo-7-methylthioheptanoic acid + L-Amino acid <=> Trihomomethionine + this compound (R08630, EC 2.6.1.-)
  2-Oxo-8-methylthiooctanoic acid + L-Amino acid <=> Tetrahomomethionine + this compound (R08638, EC 2.6.1.-)
  2-Oxo-9-methylthiononanoic acid + L-Amino acid <=> Pentahomomethionine + this compound (R08643, EC 2.6.1.-)
  2-Oxo-10-methylthiodecanoic acid + L-Amino acid <=> Hexahomomethionine + this compound (R08647, EC 2.6.1.-)
  Amino acid + this compound <=> Amino acid + this compound (R08679)
  this compound + Acetyl-CoA + H2O <=> 2-Alkylmalic acid + CoA (R08680, EC 2.3.3.-)
  Aliphatic oxo acid + Amino acid <=> Homoamino acid + this compound (R08683, EC 2.6.1.-)
  D-Amino acid + H2O + Quinone <=> this compound + Ammonia + Hydroquinone (R09493, EC 1.4.5.1)
  (S)-2-Hydroxyacid + NAD+ <=> this compound + NADH + H+ (R10189, EC 1.1.1.337, 1.1.1.375)
  (R)-2-Hydroxyacid + NAD+ <=> this compound + NADH + H+ (R10222, EC 1.1.1.345)
  L-Phenylalanine + this compound <=> Phenylpyruvate + L-Amino acid (R10499, EC 2.6.1.-)
  2-Oxo-4-phenylbutyric acid + L-Amino acid <=> L-Homophenylalanine + this compound (R10503, EC 2.6.1.-)
  this compound + CoA + 2 Oxidized ferredoxin <=> Acyl-CoA + CO2 + 2 Reduced ferredoxin + 2 H+ (R10516, EC 1.2.7.11)
  (R)-2-Hydroxyacid + NADP+ <=> this compound + NADPH + H+ (R10528, EC 1.1.1.272)
  (R)-2-Hydroxyacid + Quinone <=> this compound + Hydroquinone (R10625, EC 1.1.5.10)
  (S)-2-Hydroxyacid + NADP+ <=> this compound + NADPH + H+ (R10786, EC 1.1.1.375)
  (S)-3-Acetyloctanal + Amino acid <=> 2-Methyl-3-n-amyl-dihydropyrrole + this compound (R11672, EC 2.6.1.-)

This compound is 2-Oxo acid.
KEGG compound C00161
Also called: 2-Oxocarboxylate; 2-Oxocarboxylic acid; 2-Oxo carboxylate

Comment:
  Generic compound in reaction hierarchy

Cross-references:
  PubChem: 3461
  ChEBI: 35910
